AnsR regulon
Arthrobacter aurescens TC1, RegPrecise 3

Biological process: Aspartate utilization; Asparagine degradation
Regulator family: GntR/Others
Regulator locus tag: AAur_3792
Regulog: AnsR - Micrococcineae
Regulator type: Transcription factor
Size: 8 genes in 2 operons
Method: comparative genomics reconstruction; positions are relative to the first gene's start codon

Regulated operons:
Operon ansR-ansA-aspA-ansP
  Site: ACCTGTCAGACAGCC at 40 (score 5.7)
  ansR (AAur_3792): L-asparagine operon repressor, GntR family
  ansA (AAur_3793): L-asparaginase (EC 3.5.1.1)
  aspA (AAur_3794): Aspartate ammonia-lyase (EC 4.3.1.1)
  ansP (AAur_3795): L-asparagine permease
Operon AAur_0575-AAur_0574-AAur_0573-aspA
  Site: AACTGTTGGACAGAT at -82 (score 4.3)
  AAur_0575: putative endoribonuclease L-PSP family
  AAur_0574: putative Family of unknown function (DUF1028)
  AAur_0573: putative amidohydrolase
  aspA (AAur_0572): Aspartate ammonia-lyase (EC 4.3.1.1)
